Rilpivirine
KEGG drug group DG00663

## Class
Antiviral
DG01889  Non-nucleoside reverse transcriptase inhibitor (NNRTI)
DG03107  Anti-HIV agent
DG01656  HIV reverse transcriptase inhibitor
Metabolizing enzyme substrate
DG01633  CYP3A/CYP3A4 substrate

## Members
D09720  Rilpivirine (JAN/USAN/INN)  <JP>
D09958  Rilpivirine hydrochloride (JAN/USAN)  <JP/US>

## Comment
ATC code: J05AG05
